Pathway: L-tryptophan biosynthesis
Organism: Burkholderia mallei (strain ATCC 23344)

Class: Amino-acid biosynthesis

Sub-pathway: L-tryptophan from chorismate
Step 2 of 5: Anthranilate phosphoribosyltransferase, gene trpD (BMAA0531), UniProt Q62DC9, EC 2.4.2.18
  N-(5-phospho-beta-D-ribosyl)anthranilate + diphosphate = 5-phospho-alpha-D-ribose 1-diphosphate + anthranilate [RHEA:11768]
  Cofactors: Mg(2+)
  Evidence for the pathway: by sequence model
Step 4 of 5: Indole-3-glycerol phosphate synthase, gene trpC (BMAA0530), UniProt Q62DD0, EC 4.1.1.48
  1-(2-carboxyphenylamino)-1-deoxy-D-ribulose 5-phosphate + H(+) = (1S,2R)-1-C-(indol-3-yl)glycerol 3-phosphate + CO2 + H2O [RHEA:23476]
  Evidence for the pathway: by sequence model
Step 5 of 5: Tryptophan synthase alpha chain, gene trpA (BMAA1719), UniProt Q62AJ6, EC 4.2.1.20
  (1S,2R)-1-C-(indol-3-yl)glycerol 3-phosphate + L-serine = D-glyceraldehyde 3-phosphate + L-tryptophan + H2O [RHEA:10532]
  Function: The alpha subunit is responsible for the aldol cleavage of indoleglycerol phosphate to indole and glyceraldehyde 3-phosphate.
  Evidence for the pathway: by sequence model
